Type: synthetic organic

Targets:
- checkpoint kinase 1 [CHEK1] (inhibitor, inhibition; pIC50 8.5; human; PMID 21094607)
- cyclin dependent kinase 2 [CDK2] (inhibitor, inhibition; pIC50 6.8; human; PMID 21094607)

Ligand: MK-8776